Protein complexes predicted from mass spectrometry experiments, hu.MAP 3.0, confidence level 6 of 6 (1 is the highest)
Organism: Homo sapiens

Complex 11638.1: ZPR1, MPST, BROX, NHLRC2, ISOC1, LRTM1
Complex 11639.1: SOX4, CCDC15, PHPT1
Complex 11640.1: EZR, GOT1, GOT1L1
Complex 11641.1: EPHB3, LIPH
Complex 11642.1: ATP6V0E1, AQP5, ECSCR, VMA21, ATP6V0A2
Complex 11643.1: SLC25A18, SLC25A22
Complex 11644.1: TM2D1, PCNX3
Complex 11645.1: MLLT3, MAGEA8, MLLT10, MLLT6, METTL16, DOT1L, UQCC5, C1orf159
Complex 11646.1: FPGT, GDF9, ZNF691, SLAMF6
Complex 11647.1: NQO1, HTRA3, TMEM25, FBXO27, Q8WX39, NKIRAS1
Complex 11648.1: FAABTP, OPA3, PCDHB1, PCDHGB6
Complex 11649.1: P13236, ADAR, USP38, DMAC2L
Complex 11650.1: ETHE1, EIF2S1, EIF2S2, EIF2S3, PRMT7
Complex 11651.1: F2R, GRPR, DSTYK, USP30, ATP8B4, TMEM230, CRYL1
Complex 11652.1: PTPN9, MTM1, CERT1
Complex 11653.1: HMGB3, EDF1, PLEK, HMGB1, EIF4B, DNMT1, HMGB2, MAP4, CALD1, FAM50A, CNN3, ZBTB6, LRRC47, TACO1, RTF2, API5, FAM50B
Complex 11654.1: LDHA, ACADM, FAABTP
Complex 11655.1: TALDO1, IFIH1
Complex 11656.1: PTPN21, RHPN1, OTULIN, KLHL11
Complex 11657.1: PQBP1, IK
Complex 11658.1: ATG12, ARHGAP5, KAZN, ATG16L1, TECPR1, ATG16L2, ATG5, ATG3
Complex 11659.1: SNPH, SNAPIN, BLOC1S1, TEX35, BLOC1S3, BLOC1S2, MYPOP, BLOC1S5, BCAS4, BORCS5, BORCS7, DTNBP1, BORCS8, BORCS6, CEP250, SRCIN1, BLOC1S4, SYBU, BLOC1S6
Complex 11660.1: FAM25A, RAB27B, ALOX15B, UBL3, LYPD3, TRIM16, RAB3D, LRG1, C8A, SERPINF2, C1S, HPGD, PI3, SPRR2E, SPRR2A, CHI3L1, CSK, MATK, INPP1, GPLD1, AMPD3, PTK6, TTC39B, CYB5R2, TPRG1, Q71DI3, NLRP10, STING1, PPFIBP2, ABHD5, KCTD4, C1orf116, COXFA4L3, KIF13A, EPHX3, CWH43, TUFT1, PLCXD1, SMPD3, IL36RN, KLK11, IL36A, IER3IP1
Complex 11661.1: TMEM187, MRFAP1L1, ZNF337, MRFAP1
Complex 11662.1: GFRA3, CST3, CTSL, CTSC, WFDC9
Complex 11663.1: RLN2, BACE1, COL14A1, NMS
Complex 11664.1: CRYGD, IL10, FLACC1, EMCN, PTPN22, GDA
Complex 11665.1: ATOSA, PPP2R2D, FOXD4L1
Complex 11666.1: DENND2C, HID1
Complex 11667.1: CUTA, CBL, SHB, DIXDC1, FAM124A, ASAP3, FBLIM1
Complex 11668.1: FBL, ZNF93
Complex 11669.1: CD81, ACTG2, CAPS, DNAJC14, GDPD5, IGSF8, TRIM15, SLC7A7
Complex 11670.1: SLITRK6, PCDHGC4
Complex 11671.1: FAM107A, ANKRD49, FKBPL
Complex 11672.1: ENDOD1, TAS2R20, TMEM270, LDAF1, RNF26
Complex 11673.1: KCNA4, ZFP64
Complex 11674.1: METAP1D, CPEB1
Complex 11675.1: TM4SF5, BST1, ATL1, IMMP1L
Complex 11676.1: IKZF1, NATD1, MIB2, ZNF518B, IKZF4, IKZF5, CHD8, GID8, ZNF225, IKZF2, IKZF3
Complex 11677.1: SYNGR3, DUOXA2, SCGB1D4, RNF130, RNF149, RNF128, TMEM106C, TMEM106B
